GPR35 (Homo sapiens): relations recorded in Comparative Toxicogenomics Database
This database curates links between chemicals and genes. Its gene-to-gene pairs are inferred by rule, often only because both genes are linked to the same chemical, so the cited papers may not show a direct effect.

GPR35 has its state changed by ABCB1 [PMID 15112361, 20919992, 21950657]; SLC22A1 [PMID 20919992, 21950657, 24947867]; SLCO1A2 [PMID 20919992, 21950657, 24947867]; SLCO1B1 [PMID 20919992, 21950657, 24947867]; SLCO1B3 [PMID 20919992, 21950657, 24947867]; SLCO2A1 [PMID 20919992, 21950657, 24947867]; SLCO2B1 [PMID 20919992, 21950657, 24947867]; SLCO5A1 [PMID 20919992, 21950657, 24947867].
GPR35 is affected by 1,4-dihydroxy-2-naphthoic acid; 3-Hydroxy-2-naphthoate; 5-Nitro-2-(3-phenylpropylamino)benzoic acid; 5-fluorouracil [PMID 15331170]; Aflatoxin B2 alpha [PMID 30157460]; Niflumic acid; Oxantel pamoate; Pyrantel pamoate; acrylamide [PMID 32763439]; all-trans-retinoic acid [PMID 33167477]; aristolochic acid A [PMID 33212167]; benzo[a]pyrene [PMID 20064835, 21632981, 27901495, 30157460]; cisplatin [PMID 27594783]; copper(II) sulfate [PMID 19549813]; cyclosporin A [PMID 27989131]; diazinon [PMID 22964155]; dicoumarol; disodium cromoglycate [PMID 22967846]; kynurenic acid; luteolin; pamoic acid [PMID 20826425, 22967846]; pyrvinium; quercetin [PMID 21632981]; valproic acid [PMID 29154799].
GPR35 is in a complex with ARRB2.